H3-H4
Signalling relations curated in SPIKE. Organism: Homo sapiens.
Dimer composed of the two histones

PMID: 20300089

Complex with members: H4, H3
Upstream: CAF-1 activates (+) H3-H4, acting on H4C15 [Zhu 2010, PMID 20112283]
Interacts with: ASF1B (IP) [PMID 20300089]; ASF1A (IP) [PMID 20300089]